Type: synthetic organic

Targets:
- aurora kinase A [AURKA] (inhibitor, inhibition, selective; pIC50 10.2; human; PMID 20053775)
- aurora kinase B [AURKB] (inhibitor, inhibition; pIC50 7.8; human; PMID 20053775)
- aurora kinase C [AURKC] (inhibitor, inhibition; pIC50 7.9; human; PMID 20053775)

Ligand: MK-5108